Organism: Saccharopolyspora erythraea (strain ATCC 11635 / DSM 40517 / JCM 4748 / NBRC 13426 / NCIMB 8594 / NRRL 2338)

Sub-pathway: L-isoleucine from 2-oxobutanoate
Step 2 of 4: Ketol-acid reductoisomerase (NADP(+)), gene ilvC (SACE_6157), UniProt A4FMQ5, EC 1.1.1.86
  (2R)-2,3-dihydroxy-3-methylbutanoate + NADP(+) = (2S)-2-acetolactate + NADPH + H(+) [RHEA:22068]
  (2R,3R)-2,3-dihydroxy-3-methylpentanoate + NADP(+) = (S)-2-ethyl-2-hydroxy-3-oxobutanoate + NADPH + H(+) [RHEA:13493]
  Cofactors: Mg(2+)
  Evidence for the pathway: by sequence model

Pathway: L-isoleucine biosynthesis (amino-acid biosynthesis) in Saccharopolyspora erythraea (strain ATCC 11635 / DSM 40517 / JCM 4748 / NBRC 13426 / NCIMB 8594 / NRRL 2338).
